TAL1: pathway-derived functional interactions
Reactome functional interaction network. Organism: Homo sapiens.

TAL1 acts on [expression control, same complex] GATA1, TCF12.
TAL1 acts on [expression control] ABCB10, AGT, ANG, APOE, ASL, ATF6B, BCL7B, BCR, BLVRB, BRCA1, BSG, BTG2, CAT, CD34, CEACAM1, CEBPE, CHCHD2, COL18A1, CSF3R, CTCFL, CTNNA1, DEAF1, DLK1, DRC7, ECD, EDN1, EGR1, EPB42, ERBB3, ETV4, FGFR1, FLVCR1, FN1, FOXO3, GP1BB, HAMP, HEMGN, HLF, HNF1A, HNF4A, HOXA3, HOXA4, HOXD1, HSPA1B, ID1, ID2, ID3, IL13, ITGA2B, ITGA5, JUP, KCNH2, KLF1, KRTDAP, LEPR, LGR5, LYL1, MACC1, MAPK1, NCOA4, NDRG2, NEDD4L, NFE2, NR0B2, NSD2, PDGFRB, PITHD1, PLXND1, POLR2J3, PRMT1, PTGS1, PURG, QKI, RAMP2, RB1, RBPJ, RELN, RFX1, RHBDD1, RNF10, S100A1, SELENOP, SERPINF2, SGK1, SLC40A1, SLURP1, SP5, SPATA46, SPTA1, STAT5A, STK11, TAF12, TCF7L1, TESC, TFR2, TFRC, TMEM119, TUBB1, USP21, ZEB1, ZIM2, ZMYND8, ZNF117, ZNF33B, ZNF595, ZNF718, ZNF79, ZSCAN31.
TAL1 is acted on by [activation] CCNH, CDK7, MNAT1.
TAL1 is acted on by [expression control] CEBPB, CTCF, GABPA, JUND, RAD21, SUZ12, TBP.
TAL1 is functionally linked, without direction, to [same complex, shared input] CBFB, FLI1, GATA2, MYB, RUNX1, SPI1.
TAL1 is functionally linked, without direction, to [same complex] GATA3, LDB1, LMO1, LMO2, TCF3.
TAL1 is functionally linked, without direction, to [same reaction] CEBPA, LEF1.